MNXR175125: xenobiotic-transporting ATPase

Reaction: H(+) (MNXM1) [side 1] + ADP (MNXM40333) [side 1] + Gentamicin A2 (MNXM54873) [side 2] + phosphate (MNXM9) [side 1] = ATP (MNXM3) [side 1] + Gentamicin A2 (MNXM54873) [side 1] + H2O (WATER) [side 1]
Mass and charge balanced. Transport between compartments.
EC numbers: 3.6.3.44 (Transferred entry: 7.6.2.2)

The same reaction in each source database:
- ModelSEED rxn18823 (xenobiotic-transporting ATPase; 3.6.3.44-RXN.ce.metaexp.CPD-14207_CPD-14207; ATP phosphohydrolase (steroid-exporting); ATP phosphohydrolase (xenobiotic-exporting); MDR protein; P-glycoprotein; PDR protein; multidrug-resistance protein; pleiotropic-drug-resistance protein; steroid-transporting ATPase): H2O [inside] + ATP [inside] + Gentamicin A2 [inside] = ADP [inside] + Phosphate [inside] + H+ [inside] + Gentamicin A2 [outside]
